5-(9Z-hexadecenoyloxy)-octadecanoate + H2O = 5-hydroxy-octadecanoate + (9Z)-hexadecenoate + H(+)
Rhea reaction RHEA:52092

Participants:
- 5-(9Z-hexadecenoyloxy)-octadecanoate [5-[(9Z)-hexadecenoyloxy]octadecanoate]: CHEBI:136369; formula C34H63O4, charge -1; SMILES CCCCCC/C=C\CCCCCCCC(=O)OC(CCCCCCCCCCCCC)CCCC(=O)[O-]
- H2O [water]: CHEBI:15377; formula H2O, charge 0; SMILES O
- 5-hydroxy-octadecanoate [5-hydroxyoctadecanoate]: CHEBI:136370; formula C18H35O3, charge -1; SMILES CCCCCCCCCCCCCC(O)CCCC(=O)[O-]
- (9Z)-hexadecenoate [palmitoleate]: CHEBI:32372; formula C16H29O2, charge -1; SMILES CCCCCC/C=C\CCCCCCCC(=O)[O-]
- H(+) [hydron]: CHEBI:15378; formula H, charge 1; SMILES [H+]
Reaction SMILES (left to right): CCCCCC/C=C\CCCCCCCC(=O)OC(CCCCCCCCCCCCC)CCCC(=O)[O-].[H]O[H]>>CCCCCCCCCCCCCC(O)CCCC(=O)[O-].CCCCCC/C=C\CCCCCCCC(=O)[O-].[H+]
Status: approved, chemically balanced.
Gene Ontology function: GO:0120573 FAHFA hydrolase activity

Enzymes curated in Swiss-Prot (6 proteins, 4 organisms):
- Homo sapiens (Human): CEL, Bile salt-activated lipase (P19835; physiological direction left-to-right; by similarity); AIG1, Androgen-induced gene 1 protein (Q9NVV5; physiological direction left-to-right; experimental; PMID:27018888)
- Mus musculus (Mouse): Cel, Bile salt-activated lipase (Q64285; physiological direction left-to-right; experimental; PMID:27509211); Aig1, Androgen-induced gene 1 protein (Q9D8B1; physiological direction left-to-right; by similarity)
- Bos taurus (Bovine): CEL, Bile salt-activated lipase (P30122; physiological direction left-to-right; by similarity)
- Rattus norvegicus (Rat): Cel, Bile salt-activated lipase (P07882; physiological direction left-to-right; by similarity)

Literature: PMID:27018888, PMID:27509211
